Bile acid composition in bile and intestine, altered leads to Intestinal barrier, disruption
Key event relationship 3788, AOP-Wiki
Upstream event: Bile acid composition in bile and intestine, altered
Downstream event: Intestinal barrier, disruption

Part of:
- Intestinal FXR inhibition leading to steatohepatitis via gut‑liver axis dysregulation (AOP 642)